Immunomodulatory Effect and an Intervention of TNF Signalling Leading to Apoptotic and Cell Cycle Arrest on ORL-204 Oral Cancer Cells by Tiger Milk Mushroom, Lignosus rhinocerus
Immunomodulatory Effect and an Intervention of TNF Signalling Leading to Apoptotic and Cell Cycle Arrest on ORL-204 Oral Cancer Cells by Tiger Milk Mushroom, Lignosus rhinocerus. Hui Yeng Yeannie Yap, et al. Food Technol Biotechnol. 2022 Mar;60(1):80-88. PMC8990993, F5

Proposed tumour necrosis factor (TNF) cell signalling pathway intervention by high molecular mass fraction (HMM) in different phases. Anticancer effects of HMM extract in ORL-204 via apoptosis, proliferation inhibition (cell cycle arrest), immunomodulation and anti-inflammation () by means of targeting multiple cell signalling pathways and transcription factors. TNFR1=tumour necrosis factor receptor 1, TRADD=TNFR1-associated death domain, FADD=Fas associated with death domain, BID=BH3 interacting-domain death agonist, Cyt c=cytochrome complex, PGs=prostaglandins, CXCL2=chemokine (C-X-C motif) ligand 2 (MIP2 equivalent), CXCR2=CXC chemokine receptor 2

Automatic matches of the figure's words to Homo sapiens gene names (unchecked): TRADD, FADD, BID, CXCR2
